CEBPD: innate immunity interactions
Curated in InnateDB. Organism: Homo sapiens.

- ACYP2 interacts with CEBPD (physical association; ACYP2 dna). chromatin immunoprecipitation array, keratinocyte, breast, PMID 21072181
- ADAMTS10 interacts with CEBPD (physical association; ADAMTS10 dna). chromatin immunoprecipitation array, keratinocyte, breast, PMID 21072181
- ALOX5AP interacts with CEBPD (physical association; ALOX5AP dna). unspecified method, PMID 12571239; chromatin immunoprecipitation assay, monocyte, peripheral blood, PMID 12571239; electrophoretic mobility supershift assay, monocyte, peripheral blood, PMID 12571239
- ANO6 interacts with CEBPD (physical association; ANO6 dna). chromatin immunoprecipitation array, keratinocyte, breast, PMID 21072181
- ARHGAP24 interacts with CEBPD (physical association; ARHGAP24 dna). chromatin immunoprecipitation array, keratinocyte, breast, PMID 21072181
- BCOR interacts with CEBPD (physical association; BCOR dna). chromatin immunoprecipitation array, keratinocyte, breast, PMID 21072181
- BMP6 interacts with CEBPD (physical association; BMP6 dna). chromatin immunoprecipitation assay, keratinocyte, breast, PMID 21072181
- BUD31 interacts with CEBPD (physical association; BUD31 dna). chromatin immunoprecipitation array, keratinocyte, breast, PMID 21072181
- CDH12 interacts with CEBPD (physical association; CDH12 dna). chromatin immunoprecipitation assay, keratinocyte, breast, PMID 21072181; chromatin immunoprecipitation array, keratinocyte, breast, PMID 21072181
- CEBPD interacts with ANGPTL4 (physical association; ANGPTL4 dna). chromatin immunoprecipitation assay, epithelial cell, embryonic kidney cell line, PMID 25889814
- CEBPD interacts with CFD (physical association; CFD dna). chromatin immunoprecipitation assay, epithelial cell, embryonic kidney cell line, PMID 25889814
- CEBPD interacts with HIST4H4 (physical association; HIST4H4 dna). chromatin immunoprecipitation array, keratinocyte, breast, PMID 21072181
- CEBPD interacts with LEP (physical association; LEP dna). chromatin immunoprecipitation assay, epithelial cell, embryonic kidney cell line, PMID 25889814
- CEBPD interacts with LPL (physical association; LPL dna). chromatin immunoprecipitation assay, epithelial cell, embryonic kidney cell line, PMID 25889814
- CEBPE interacts with CEBPD (physical association). pull down, PMID 15588942; two hybrid, PMID 15588942; array technology, PMID 12805554
- CEBPE interacts with CEBPD (physical association). two hybrid, PMID 15588942
- CLIC4 interacts with CEBPD (physical association; CLIC4 dna). chromatin immunoprecipitation array, keratinocyte, breast, PMID 21072181
- CNTNAP5 interacts with CEBPD (physical association; CNTNAP5 dna). chromatin immunoprecipitation array, keratinocyte, breast, PMID 21072181
- CREB1 interacts with CEBPD (transcriptional regulation). chromatin immunoprecipitation assay, epithelial cell, epidermis, PMID 20971808
- CRP interacts with CEBPD (physical association). electrophoretic mobility supershift assay, epithelial cell, liver cancer cell, PMID 11160296
- CSF1R interacts with CEBPD (physical association; CSF1R dna). chromatin immunoprecipitation assay, monocyte, histiocytic lymphoma cell, PMID 21659508
- CTNNAL1 interacts with CEBPD (physical association; CTNNAL1 dna). chromatin immunoprecipitation assay, keratinocyte, breast, PMID 21072181; chromatin immunoprecipitation array, keratinocyte, breast, PMID 21072181
- CXCR4 interacts with CEBPD (physical association; CXCR4 dna). chromatin immunoprecipitation assay, keratinocyte, breast, PMID 21072181; chromatin immunoprecipitation array, keratinocyte, breast, PMID 21072181
- CYP19A1 interacts with CEBPD (physical association; CYP19A1 dna). unspecified method, PMID 18182446; unspecified method, PMID 11994385; chromatin immunoprecipitation assay, epithelial cell, breast adenocarcinoma cell line, PMID 18519709
- Complex of 3 interactors (physical association; PTGS2 dna). chromatin immunoprecipitation assay, epithelial cell, carcinoma cell line, PMID 18820298
- DDIT3 interacts with CEBPD (physical association). chromatin immunoprecipitation assay, epithelial cell, epidermis, PMID 20971808
- DNAJC18 interacts with CEBPD (physical association; DNAJC18 dna). chromatin immunoprecipitation array, keratinocyte, breast, PMID 21072181
- DNMT1 interacts with CEBPD (physical association). chromatin immunoprecipitation assay, epithelial cell, cervical cancer cell line, PMID 18753137
- DNMT3A interacts with CEBPD (physical association). chromatin immunoprecipitation assay, epithelial cell, cervical cancer cell line, PMID 18753137
- DNMT3B interacts with CEBPD (physical association). chromatin immunoprecipitation assay, epithelial cell, cervical cancer cell line, PMID 18753137
- E2F1 interacts with CEBPD (physical association). coimmunoprecipitation, lymphocyte, chronic myeloid leukemia cell line, PMID 15674331; affinity chromatography technology, PMID 15674331
- ESR1 interacts with CEBPD (physical association; ESR1 dna). chromatin immunoprecipitation assay, keratinocyte, breast, PMID 21072181
- EZH2 interacts with CEBPD (physical association). chromatin immunoprecipitation assay, epithelial cell, cervical cancer cell line, PMID 18753137
- FRAT1 interacts with CEBPD (physical association; FRAT1 dna). chromatin immunoprecipitation array, keratinocyte, breast, PMID 21072181
- GATA3 interacts with CEBPD (physical association; GATA3 dna). chromatin immunoprecipitation array, keratinocyte, breast, PMID 21072181
- GPD1L interacts with CEBPD (physical association; GPD1L dna). chromatin immunoprecipitation array, keratinocyte, breast, PMID 21072181
- HIST2H3C interacts with CEBPD (physical association; HIST2H3C dna). chromatin immunoprecipitation array, keratinocyte, breast, PMID 21072181
- HOXB4 interacts with CEBPD (physical association; HOXB4 dna). chromatin immunoprecipitation array, keratinocyte, breast, PMID 21072181
- IGSF22 interacts with CEBPD (physical association; IGSF22 dna). chromatin immunoprecipitation array, keratinocyte, breast, PMID 21072181
- ING4 interacts with CEBPD (physical association; ING4 dna). chromatin immunoprecipitation assay, keratinocyte, breast, PMID 21072181
- IRGQ interacts with CEBPD (physical association; IRGQ dna). chromatin immunoprecipitation array, keratinocyte, breast, PMID 21072181
- JAG1 interacts with CEBPD (physical association; JAG1 dna). chromatin immunoprecipitation assay, keratinocyte, breast, PMID 21072181
- LBR interacts with CEBPD (physical association; LBR dna). chromatin immunoprecipitation array, keratinocyte, breast, PMID 21072181
- LDLR interacts with CEBPD (physical association; LDLR dna). chromatin immunoprecipitation assay, keratinocyte, breast, PMID 21072181; chromatin immunoprecipitation array, keratinocyte, breast, PMID 21072181
- LTBP1 interacts with CEBPD (physical association; LTBP1 dna). chromatin immunoprecipitation array, keratinocyte, breast, PMID 21072181
- LTF interacts with CEBPD (physical association; LTF dna). electrophoretic mobility supershift assay, epithelial cell, embryonic kidney cell line, PMID 15588942
- MAFB interacts with CEBPD (physical association; MAFB dna). chromatin immunoprecipitation assay, keratinocyte, breast, PMID 21072181
- MALT1 interacts with CEBPD (physical association; MALT1 dna). chromatin immunoprecipitation array, keratinocyte, breast, PMID 21072181
- MLF1 interacts with CEBPD (physical association; MLF1 dna). chromatin immunoprecipitation array, keratinocyte, breast, PMID 21072181
- MPDZ interacts with CEBPD (physical association; MPDZ dna). chromatin immunoprecipitation array, keratinocyte, breast, PMID 21072181
- MPP6 interacts with CEBPD (physical association; MPP6 dna). chromatin immunoprecipitation array, keratinocyte, breast, PMID 21072181
- MSRB3 interacts with CEBPD (physical association; MSRB3 dna). chromatin immunoprecipitation array, keratinocyte, breast, PMID 21072181
- NF2 interacts with CEBPD (physical association; NF2 dna). chromatin immunoprecipitation array, keratinocyte, breast, PMID 21072181
- OMA1 interacts with CEBPD (physical association; OMA1 dna). chromatin immunoprecipitation array, keratinocyte, breast, PMID 21072181
- PDE3B interacts with CEBPD (physical association; PDE3B dna). chromatin immunoprecipitation array, keratinocyte, breast, PMID 21072181
- PGRMC1 interacts with CEBPD (physical association; PGRMC1 dna). chromatin immunoprecipitation assay, keratinocyte, breast, PMID 21072181; chromatin immunoprecipitation array, keratinocyte, breast, PMID 21072181
- PLCB1 interacts with CEBPD (physical association; PLCB1 dna). chromatin immunoprecipitation array, keratinocyte, breast, PMID 21072181
- PPARG interacts with CEBPD (physical association; PPARG dna). chromatin immunoprecipitation assay, epithelial cell, epidermis, PMID 20971808; chromatin immunoprecipitation assay, hepatocyte, hepatoma cell line, PMID 18619497
- PTGS2 interacts with CEBPD (physical association; PTGS2 dna). chromatin immunoprecipitation assay, epithelial cell, carcinoma cell line, PMID 18820298; chromatin immunoprecipitation assay, epithelial cell, carcinoma cell line, PMID 16397300; chromatin immunoprecipitation assay, keratinocyte, breast, PMID 21072181
- PTTG1 interacts with CEBPD (physical association; PTTG1 dna). chromatin immunoprecipitation array, keratinocyte, breast, PMID 21072181
- RB1 interacts with CEBPD (physical association). anti tag coimmunoprecipitation, epithelial cell, epidermis, PMID 20971808; coimmunoprecipitation, lymphocyte, chronic myeloid leukemia cell line, PMID 15674331; affinity chromatography technology, PMID 15674331
- RHNO1 interacts with CEBPD (physical association; RHNO1 dna). chromatin immunoprecipitation array, keratinocyte, breast, PMID 21072181
- RNF144B interacts with CEBPD (physical association; RNF144B dna). chromatin immunoprecipitation array, keratinocyte, breast, PMID 21072181
- SCN4B interacts with CEBPD (physical association; SCN4B dna). chromatin immunoprecipitation array, keratinocyte, breast, PMID 21072181
- SLC1A5 interacts with CEBPD (physical association; SLC1A5 dna). chromatin immunoprecipitation array, keratinocyte, breast, PMID 21072181
- SLITRK5 interacts with CEBPD (physical association; SLITRK5 dna). chromatin immunoprecipitation array, keratinocyte, breast, PMID 21072181
- SOD1 interacts with CEBPD (transcriptional regulation; SOD1 dna). chromatin immunoprecipitation assay, bladder transitional cell carcinoma cell line, PMID 20385105
- SOSTDC1 interacts with CEBPD (physical association; SOSTDC1 dna). chromatin immunoprecipitation assay, keratinocyte, breast, PMID 21072181
- SOX2 interacts with CEBPD (physical association; SOX2 dna). chromatin immunoprecipitation assay, keratinocyte, breast, PMID 21072181
- SP1 interacts with CEBPD (physical association). unspecified method, PMID 16322893; chromatin immunoprecipitation assay, epithelial cell, epidermis, PMID 20971808; electrophoretic mobility supershift assay, monocyte, histiocytic lymphoma cell, PMID 21659508
- SPEN interacts with CEBPD (physical association; SPEN dna). chromatin immunoprecipitation array, keratinocyte, breast, PMID 21072181
- STRADA interacts with CEBPD (physical association; STRADA dna). chromatin immunoprecipitation array, keratinocyte, breast, PMID 21072181
- SUZ12 interacts with CEBPD (physical association). chromatin immunoprecipitation assay, epithelial cell, cervical cancer cell line, PMID 18753137
- TBRG1 interacts with CEBPD (physical association; TBRG1 dna). chromatin immunoprecipitation assay, keratinocyte, breast, PMID 21072181; chromatin immunoprecipitation array, keratinocyte, breast, PMID 21072181
- TGFBR2 interacts with CEBPD (physical association; TGFBR2 dna). chromatin immunoprecipitation assay, keratinocyte, breast, PMID 21072181
- TLR8 interacts with CEBPD (physical association; TLR8 dna). chromatin immunoprecipitation assay, monocyte, peripheral blood, PMID 20829351
- TMBIM6 interacts with CEBPD (physical association; TMBIM6 dna). chromatin immunoprecipitation assay, keratinocyte, breast, PMID 21072181
- TNFSF10 interacts with CEBPD (physical association; TNFSF10 dna). chromatin immunoprecipitation assay, keratinocyte, breast, PMID 21072181
- TOP2A interacts with CEBPD (physical association; TOP2A dna). chromatin immunoprecipitation assay, keratinocyte, breast, PMID 21072181
- TRPM2 interacts with CEBPD (physical association; TRPM2 dna). chromatin immunoprecipitation assay, keratinocyte, breast, PMID 21072181; chromatin immunoprecipitation array, keratinocyte, breast, PMID 21072181
- TSLP interacts with CEBPD (physical association; TSLP dna). chromatin immunoprecipitation assay, keratinocyte, breast, PMID 21072181
- TXNDC11 interacts with CEBPD (physical association; TXNDC11 dna). chromatin immunoprecipitation array, keratinocyte, breast, PMID 21072181
- ULBP2 interacts with CEBPD (physical association; ULBP2 dna). chromatin immunoprecipitation array, keratinocyte, breast, PMID 21072181
- USP50 interacts with CEBPD (physical association; USP50 dna). chromatin immunoprecipitation array, keratinocyte, breast, PMID 21072181
- ZEB1 interacts with CEBPD (physical association; ZEB1 dna). chromatin immunoprecipitation assay, keratinocyte, breast, PMID 21072181
- ZNF510 interacts with CEBPD (physical association; ZNF510 dna). chromatin immunoprecipitation array, keratinocyte, breast, PMID 21072181
- ZNF600 interacts with CEBPD (physical association; ZNF600 dna). chromatin immunoprecipitation array, keratinocyte, breast, PMID 21072181
- ZNF721 interacts with CEBPD (physical association; ZNF721 dna). chromatin immunoprecipitation array, keratinocyte, breast, PMID 21072181